Pathway: 7-cyano-7-deazaguanine biosynthesis
Organism: Bacillus cereus (strain B4264)

Class: Purine metabolism

Member: 7-cyano-7-deazaguanine synthase, gene queC (BCB4264_A1394), UniProt B7HH96, EC 6.3.4.20
  7-carboxy-7-carbaguanine + NH4(+) + 2 ATP => 7-cyano-7-carbaguanine + 2 AMP + 2 diphosphate + 2 H(+) [RHEA:27982]
  7-carboxy-7-carbaguanine + ATP + H(+) => 7-carboxyadenylyl-7-carbaguanine + diphosphate [RHEA:85175]
  7-carboxyadenylyl-7-carbaguanine + NH4(+) => 7-amido-7-carbaguanine + AMP + 2 H(+) [RHEA:85179]
  7-amido-7-carbaguanine + ATP => 7-iminomethyladenylyl-7-carbaguanine + diphosphate [RHEA:85183]
  7-iminomethyladenylyl-7-carbaguanine => 7-cyano-7-carbaguanine + AMP + H(+) [RHEA:85187]
  Cofactors: Zn(2+)
  Evidence for the pathway: by sequence model
